1,6-anhydro-N-acetylmuramate degradation in Burkholderia lata (strain ATCC 17760 / DSM 23089 / LMG 22485 / NCIMB 9086 / R18194 / 383)

Class: Amino-sugar metabolism

Member: Anhydro-N-acetylmuramic acid kinase, gene anmK (Bcep18194_A3768), UniProt Q39JJ7, EC 2.7.1.170
  1,6-anhydro-N-acetyl-beta-muramate + ATP + H2O = N-acetyl-D-muramate 6-phosphate + ADP + H(+) [RHEA:24952]
  Function: Catalyzes the specific phosphorylation of 1,6-anhydro-N-acetylmuramic acid (anhMurNAc) with the simultaneous cleavage of the 1,6-anhydro ring, generating MurNAc-6-P. Is required for the utilization of anhMurNAc either imported from the medium or derived from its own cell wall murein, and thus plays a role in cell wall recycling.
  Evidence for the pathway: by sequence model
Member: N-acetylmuramic acid 6-phosphate etherase, gene murQ (Bcep18194_C7244), UniProt Q39MM8, EC 4.2.1.126
  N-acetyl-D-muramate 6-phosphate + H2O = N-acetyl-D-glucosamine 6-phosphate + (R)-lactate [RHEA:26410]
  Function: Specifically catalyzes the cleavage of the D-lactyl ether substituent of MurNAc 6-phosphate, producing GlcNAc 6-phosphate and D-lactate. Together with AnmK, is also required for the utilization of anhydro-N-acetylmuramic acid (anhMurNAc) either imported from the medium or derived from its own cell wall murein, and thus plays a role in cell wall recycling.
  Evidence for the pathway: by sequence model
